taf1a (ZFIN:ZDB-GENE-041014-272)
Organism: Danio rerio
Type: Gene Ontology causal activity model

Annotated activities:
- taf1a acts causally upstream of or within heart contraction [PMID 28472305]